iSB619: Reactions with no subsystem (part 1 of 2)
Organism: Staphylococcus aureus subsp. aureus N315
220 reactions and 263 genes.

- Coproporphyrinogen III + 2 H+ + O2 => 2 CO2 + 2 H2O + Protoporphyrinogen IX in the cytosol. Coproporphyrinogen oxidase (O2 required) (EC 1.3.3.3), encoded by SA_RS07970.
- Decanoyl-CoA (n-C10:0CoA) + NAD+ <=> Trans-Dec-2-enoyl-CoA + H+ + NADH in the cytosol. Acyl-CoA dehydrogenase (decanoyl-CoA) (EC 1.3.99.3), encoded by SA_RS11955.
- Dodecanoyl-CoA (n-C12:0CoA) + NAD+ <=> Trans-Dodec-2-enoyl-CoA + H+ + NADH in the cytosol. Acyl-CoA dehydrogenase (dodecanoyl-CoA), encoded by SA_RS11955.
- (S)-3-Hydroxydodecanoyl-CoA <=> Trans-Dodec-2-enoyl-CoA + H2O in the cytosol. 3-hydroxyacyl-CoA dehydratase (3-hydroxydodecanoyl-CoA) (EC 4.2.1.17, 4.2.1.74), encoded by SA_RS01315.
- Apoprotein + CoA => Acyl carrier protein + H+ + Adenosine 3',5'-bisphosphate in the cytosol. Acyl-carrier protein synthase (EC 2.7.8.7), encoded by SA_RS10790.
- 4-amino-4-deoxychorismate => 4-Aminobenzoate + H+ + Pyruvate in the cytosol. 4-aminobenzoate synthase (EC 4.1.3.38), encoded by SA_RS03815.
- 4-Aminobenzoate + 6-hydroxymethyl-dihydropterin pyrophosphate => Dihydropteroate + Diphosphate in the cytosol. Dihydropteroate synthase (EC 2.5.1.15), encoded by SA_RS02715.
- ATP + Dihydropteroate + L-Glutamate => ADP + 7,8-Dihydrofolate + H+ + Phosphate in the cytosol. Dihydrofolate synthase (EC 6.3.2.12, 6.3.2.17), encoded by SA_RS08370.
- 7,8-Dihydrofolate + H+ + NADPH <=> NADP+ + 5,6,7,8-Tetrahydrofolate in the cytosol. Dihydrofolate reductase (EC 1.5.1.3), encoded by SA_RS07140.
- 10-Formyltetrahydrofolate + 5-Amino-1-(5-Phospho-D-ribosyl)imidazole-4-carboxamide <=> 5-Formamido-1-(5-phospho-D-ribosyl)imidazole-4-carboxamide + 5,6,7,8-Tetrahydrofolate in the cytosol. Phosphoribosylaminoimidazolecarboxamide formyltransferase (EC 2.1.2.3), encoded by purH [SA_RS05240].
- ATP + Formate + 5,6,7,8-Tetrahydrofolate <=> 10-Formyltetrahydrofolate + ADP + Phosphate in the cytosol. Formate-tetrahydrofolate ligase (EC 6.3.4.3), encoded by SA_RS05190.
- 10-Formyltetrahydrofolate + N1-(5-Phospho-D-ribosyl)glycinamide <=> N2-Formyl-N1-(5-phospho-D-ribosyl)glycinamide + H+ + 5,6,7,8-Tetrahydrofolate in the cytosol. Phosphoribosylglycinamide formyltransferase (EC 2.1.2.2), encoded by SA_RS05235.
- ATP + N2-Formyl-N1-(5-phospho-D-ribosyl)glycinamide + L-Glutamine + H2O => ADP + 2-(Formamido)-N1-(5-phospho-D-ribosyl)acetamidine + L-Glutamate + H+ + Phosphate in the cytosol. Phosphoribosylformylglycinamidine synthase (EC 6.3.5.3), encoded by SA_RS05220 and SA_RS05215 and SA_RS05210.
- ATP + 2-(Formamido)-N1-(5-phospho-D-ribosyl)acetamidine => ADP + 5-amino-1-(5-phospho-D-ribosyl)imidazole + 2 H+ + Phosphate in the cytosol. Phosphoribosylaminoimidazole synthase (EC 6.3.3.1), encoded by SA_RS05230.
- 2-Oxoglutarate + L-Aspartate <=> L-Glutamate + Oxaloacetate in the cytosol. Aspartate transaminase (EC 2.6.1.1), encoded by SA_RS10050.
- D-Glutamate <=> L-Glutamate in the cytosol. Glutamate racemase (EC 5.1.1.3), encoded by SA_RS05650.
- ATP + L-Glutamate + TRNA (Glu) => AMP + L-Glutamyl-tRNA(Glu) + Diphosphate in the cytosol. Glutamyl-tRNA synthetase (EC 6.1.1.17, 6.1.1.24), encoded by SA_RS02860.
- L-Glutamyl-tRNA(Glu) + H+ + NADPH => L-Glutamate 1-semialdehyde + NADP+ + TRNA (Glu) in the cytosol. Glutamyl-tRNA reductase (EC 1.2.1.70), encoded by SA_RS08420.
- L-Glutamate + 3-(Imidazol-4-yl)-2-oxopropyl phosphate => 2-Oxoglutarate + L-Histidinol phosphate in the cytosol. Histidinol-phosphate transaminase (EC 2.6.1.9), encoded by SA_RS03865 or SA_RS14135.
- 4-Aminobutanoate + 2-Oxoglutarate => L-Glutamate + Succinic semialdehyde in the cytosol. 4-aminobutyrate transaminase (EC 2.6.1.19), encoded by SA_RS13720.
- 2-Oxoglutarate + L-Isoleucine <=> (S)-3-Methyl-2-oxopentanoate + L-Glutamate in the cytosol. Isoleucine transaminase (EC 2.6.1.42), encoded by SA_RS02990.
- (S)-3-Methyl-2-oxopentanoate + H+ + Lipoamide <=> S-(2-Methylbutanoyl)-dihydrolipoamide + CO2 in the cytosol. 3-Methyl-2-oxopentanoate:lipoamide oxidoreductase(decarboxylating and acceptor-2-methylpropanoylating) (EC 1.2.4.4), encoded by SA_RS07640 and SA_RS07635.
- (S)-3-Methyl-2-oxopentanoate + CoA + NAD+ => 2-Methylbutanoyl-CoA + CO2 + NADH in the cytosol. 2-oxoisovalerate dehydrogenase (acylating; 3-methyl-2-oxopentanoate) (EC 1.2.1.25), encoded by SA_RS07640 and SA_RS07630 and SA_RS07635.
- 2-Methylbutanoyl-CoA + 20 H+ + 7 Malonyl CoA + 14 NADPH => 7 CO2 + 8 CoA + Fatty Acid (Anteiso-C19:0) + 6 H2O + 14 NADP+ in the cytosol. B-ketoacyl synthetase (Anteiso-C19:0), encoded by SA_RS04780 and SA_RS04785.
- 2-Oxoglutarate + L-Leucine <=> 4-Methyl-2-oxopentanoate + L-Glutamate in the cytosol. Leucine transaminase (EC 2.6.1.42, 2.6.1.6, 2.6.1.67), encoded by SA_RS02990.
- 4-Methyl-2-oxopentanoate + H+ + Lipoamide <=> S-(3-Methylbutanoyl)-dihydrolipoamide + CO2 in the cytosol. 4-Methyl-2-oxopentanoate:lipoamide oxidoreductase(decarboxylating and acceptor-2-methylpropanoylating) (EC 1.2.4.4), encoded by SA_RS07640 and SA_RS07635.
- 4-Methyl-2-oxopentanoate + CoA + NAD+ <=> CO2 + Isovaleryl-CoA + NADH in the cytosol. 2-oxoisovalerate dehydrogenase (acylating; 4-methyl-2-oxopentaoate) (EC 1.2.1.25), encoded by SA_RS07640 and SA_RS07630 and SA_RS07635.
- N2-Acetyl-L-ornithine + L-Glutamate <=> N-Acetyl-L-glutamate + Ornithine in the cytosol. Ornithine transacetylase (EC 2.3.1.35), encoded by SA_RS01060.
- L-Arginine [extracellular space] + Ornithine [cytosol] <=> L-Arginine [cytosol] + Ornithine [extracellular space]. Arginine/ornithine antiporter, encoded by SA_RS13910.
- L-Arginine + H2O => Ornithine + Urea in the cytosol. Arginase (EC 3.5.3.1), encoded by SA_RS11290.
- H+ + Ornithine => CO2 + Putrescine in the cytosol. Ornithine Decarboxylase (EC 4.1.1.17), encoded by SA_RS02530.
- Ornithine [cytosol] + Putrescine [extracellular space] <=> Ornithine [extracellular space] + Putrescine [cytosol]. Putrescine/ornithine antiporter, encoded by SA_RS07200.
- ATP [cytosol] + H2O [cytosol] + Ornithine [extracellular space] => ADP [cytosol] + H+ [cytosol] + Ornithine [cytosol] + Phosphate [cytosol]. Ornithine transport via ABC system (EC 3.6.3.21), encoded by SA_RS12625 and SA_RS12615 and SA2201.
- Carbamoyl phosphate + Ornithine <=> L-Citrulline + H+ + Phosphate in the cytosol. Ornithine carbamoyltransferase (EC 2.1.3.3), encoded by SA_RS13915 or SA_RS05760.
- L-Arginine + H2O <=> L-Citrulline + Ammonium in the cytosol. Arginine deiminase (EC 3.5.3.6), encoded by SA_RS13920.
- L-Aspartate + ATP + L-Citrulline => AMP + N(omega)-(L-Arginino)succinate + H+ + Diphosphate in the cytosol. Argininosuccinate synthase (EC 6.3.4.5), encoded by SA_RS04675.
- N(omega)-(L-Arginino)succinate <=> L-Arginine + Fumarate in the cytosol. Argininosuccinate lyase (EC 4.3.2.1), encoded by SA_RS04670.
- L-Arginine + ATP + TRNA(Arg) => AMP + L-Arginyl-tRNA(Arg) + Diphosphate in the cytosol. Arginyl-tRNA synthetase (EC 6.1.1.19), encoded by argS [SA_RS03265].
- 2-Oxoglutarate + Ornithine => L-Glutamate 5-semialdehyde + L-Glutamate in the cytosol. Ornithine transaminase (EC 2.6.1.13), encoded by rocD [SA_RS04655].
- ATP + L-Glutamate + 5,6,7,8-Tetrahydrofolate <=> ADP + H+ + Phosphate + Tetrahydrofolyl Glu 2 in the cytosol. TetrahydrofolateL glutamate gamma ligase  ADP forming (EC 6.3.2.17), encoded by SA_RS08370.
- 2-Oxoglutarate + L-Valine <=> 3-Methyl-2-oxobutanoate + L-Glutamate in the cytosol. Valine transaminase (EC 2.6.1.42, 2.6.1.6), encoded by SA_RS02990.
- 3-Methyl-2-oxobutanoate + H2O + 5,10-Methylenetetrahydrofolate => 2-Dehydropantoate + 5,6,7,8-Tetrahydrofolate in the cytosol. 3-methyl-2-oxobutanoate hydroxymethyltransferase (EC 2.1.2.11), encoded by SA_RS13690.
- S Aminomethyldihydrolipoylprotein + 5,6,7,8-Tetrahydrofolate => Dihydrolipolprotein + 5,10-Methylenetetrahydrofolate + Ammonium in the cytosol. Glycine cleavage complex (EC 2.1.2.10), encoded by SA_RS07735 and SA_RS04330.
- 5,10-Methylenetetrahydrofolate + NADP+ <=> 5,10-Methenyltetrahydrofolate + NADPH in the cytosol. Methylenetetrahydrofolate dehydrogenase (NADP) (EC 1.5.1.5), encoded by SA_RS05190.
- H2O + 5,10-Methenyltetrahydrofolate <=> 10-Formyltetrahydrofolate + H+ in the cytosol. Methenyltetrahydrofolate cyclohydrolase (EC 3.5.4.9, 1.5.1.15), encoded by SA_RS08760.
- DUMP + 5,10-Methylenetetrahydrofolate => 7,8-Dihydrofolate + DTMP in the cytosol. Thymidylate synthase (EC 2.1.1.45), encoded by SA_RS07145 or SA_RS01790.
- L-Serine + 5,6,7,8-Tetrahydrofolate => Glycine + H2O + 5,10-Methylenetetrahydrofolate in the cytosol. Glycine hydroxymethyltransferase, reversible (EC 2.1.2.1), encoded by SA_RS11015.
- Glycine + H+ + Lipoylprotein => S Aminomethyldihydrolipoylprotein + CO2 in the cytosol. Glycine-cleavage complex (EC 1.4.4.2), encoded by SA_RS07730 and SA_RS07725.
- ATP + Glycine + TRNA(Gly) => AMP + Glycyl-tRNA(Gly) + Diphosphate in the cytosol. Glycyl-tRNA synthetase (EC 6.1.1.14), encoded by SA_RS07880.
- N-Benzoylglycine + H2O <=> Benzoate + Glycine in the cytosol. N-Benzoylglycine amidohydrolase (EC 3.5.1.32), encoded by SA_RS06985.
- L-Threonine <=> Acetaldehyde + Glycine in the cytosol. Threonine aldolase (EC 4.1.2.5, 4.1.2.48), encoded by SA_RS06550.
- Ethanol + NAD+ <=> Acetaldehyde + H+ + NADH in the cytosol. Alcohol dehydrogenase (ethanol) (EC 1.1.1.71, 1.1.1.1), encoded by adhP [SA_RS03250].
- 3-Methyl-2-oxobutanoate + H+ + Lipoamide <=> S-(2-Methylpropanoyl)-dihydrolipoamide + CO2 in the cytosol. 3-Methyl-2-oxobutanoate:lipoamide oxidoreductase(decarboxylating and acceptor-2-methylpropanoylating) (EC 1.2.4.4), encoded by SA_RS07640 and SA_RS07635.
- 3-Methyl-2-oxobutanoate + CoA + NAD+ => CO2 + Isobutyryl-CoA + NADH in the cytosol. 2-oxoisovalerate dehydrogenase (acylating; 3-methyl-2-oxobutanoate) (EC 1.2.1.25), encoded by SA_RS07640 and SA_RS07630 and SA_RS07635.
- 2-Oxoglutarate + L-Tyrosine <=> 3-(4-Hydroxyphenyl)pyruvate + L-Glutamate in the cytosol. Tyrosine transaminase (EC 2.6.1.57, 2.6.1.5, 2.6.1.9, 2.6.1.1), encoded by SA_RS03865 or SA_RS14135.
- Ornithine => Ammonium + L-Proline in the cytosol. Ornithine cyclodeaminase (EC 4.3.1.12), encoded by SA_RS00720.
- S-Adenosylmethioninamine + Putrescine => 5-Methylthioadenosine + H+ + Spermidine in the cytosol. Spermidine synthase (EC 2.5.1.16), no gene assigned.
- H2O + 2 H+ + Urea => CO2 + 2 Ammonium in the cytosol. Urease (EC 3.5.1.5), encoded by ureB [SA_RS11970] and SA_RS11985 and SA_RS11975 and SA_RS11990 and UreD [SA2088] and ureA [SA_RS11965] and ureE [SA_RS11980].
- 2-Oxoglutarate + D-Alanine <=> D-Glutamate + Pyruvate in the cytosol. D-alanine transaminase (EC 2.6.1.21), encoded by SA_RS08860.
- 2-Oxobutanoate + H+ + Pyruvate => (S)-2-Aceto-2-hydroxybutanoate + CO2 in the cytosol. 2-aceto-2-hydroxybutanoate synthase (EC 2.2.1.6), encoded by SA_RS10680 and (SA_RS10675 or SA_RS11560).
- L-Aspartate 4-semialdehyde + Pyruvate => 2,3-Dihydrodipicolinate + 2 H2O + H+ in the cytosol. Dihydrodipicolinate synthase, encoded by SA_RS06970.
- 2,3-Dihydrodipicolinate + H+ + NADPH => NADP+ + 2,3,4,5-Tetrahydrodipicolinate in the cytosol. Dihydrodipicolinate reductase (NADPH) (EC 1.3.1.26), encoded by SA_RS06975.
- H2O + Succinyl-CoA + 2,3,4,5-Tetrahydrodipicolinate => CoA + N-Succinyl-2-L-amino-6-oxoheptanedioate in the cytosol. Tetrahydrodipicolinate succinylase (EC 2.3.1.117), encoded by SA_RS06980.
- CoA + NAD+ + Pyruvate => Acetyl-CoA + CO2 + NADH in the cytosol. Pyruvate dehydrogenase (EC 1.8.1.4, 1.2.1.51, 1.2.4.1, 2.3.1.12), encoded by SA_RS05365 and SA_RS05355 and SA_RS05360.
- Acetyl-CoA + Maltose => Acetyl-maltose + CoA in the cytosol. Maltose O-acetyltransferase (EC 2.3.1.79), encoded by SA_RS13425.
- Acetyl-CoA + Decanoyl-CoA (n-C10:0CoA) <=> 3-Oxododecanoyl-CoA + CoA in the cytosol. Acetyl-CoA C-acyltransferase (decanoyl-CoA) (r) (EC 2.3.1.9), encoded by SA_RS01310 or SA_RS03095.
- Acetyl-CoA + Dodecanoyl-CoA (n-C12:0CoA) <=> 3-Oxotetradecanoyl-CoA + CoA in the cytosol. Acetyl-CoA C-acyltransferase (dodecanoyl-CoA) (r) (EC 2.3.1.9, 2.3.1.16), encoded by SA_RS01310 or SA_RS03095.
- Acetyl-CoA + 17 H+ + 6 Malonyl CoA + 12 NADPH => 6 CO2 + 7 CoA + 5 H2O + 12 NADP+ + Tetradecanoate (n-C14:0) in the cytosol. B-ketoacyl synthetase (n-C14:0) (EC 2.3.1.41), encoded by SA_RS04780 and SA_RS04785.
- Acetyl-CoA + 26 H+ + 9 Malonyl CoA + 18 NADPH => 9 CO2 + 10 CoA + Fatty Acid (C20:0) + 8 H2O + 18 NADP+ in the cytosol. B-ketoacyl synthetase (C20:0), encoded by SA_RS04780 and SA_RS04785.
- L-Lactate + NAD+ <=> H+ + NADH + Pyruvate in the cytosol. L-lactate dehydrogenase (EC 1.1.1.27), encoded by SA_RS01365 or SA_RS13705.
- H2O + Pyruvate + Ubiquinone-8 => Acetate + CO2 + Ubiquinol-8 in the cytosol. Pyruvate oxidase, encoded by SA_RS13340.
- 2-Oxoglutarate + CoA + Oxidized ferredoxin + H+ => CO2 + Reduced ferredoxin + Succinyl-CoA in the cytosol. 2-oxoglutarate synthase (rev) (EC 1.2.7.3), encoded by SA_RS06395 and SA_RS06400.
- Agmatine + H2O => Putrescine + Urea in the cytosol. Agmatinase (EC 3.5.3.11), encoded by SA_RS11290.
- ATP + Ammonium + UTP => ADP + CTP + 2 H+ + Phosphate in the cytosol. CTP synthase  NH3 (EC 6.3.4.2), encoded by SA_RS11085.
- ATP + L-Cysteine + TRNA(Cys) => AMP + L-Cysteinyl-tRNA(Cys) + Diphosphate in the cytosol. Cysteinyl-tRNA synthetase (EC 6.1.1.16, 6.1.1.15), encoded by SA_RS02870.
- 0.02 1,2-Daicylglycerol (Saureus) + ATP => ADP + H+ + 0.02 Phosphatidate (Saureus) in the cytosol. Diacylglycerol kinase, encoded by SA_RS07900.
- N-Acetyl-D-mannosamine 6-phosphate <=> N-Acetyl-D-glucosamine 6-phosphate in the cytosol. N-acetylmannosamine 6-phosphate epimerase (EC 5.1.3.9), encoded by SA_RS01770.
- N-Acetyl-D-muramoyl-L-alanine + H2O => N-Acetyl-D-muramoate + L-Alanine in the cytosol. N-acetylmuramoyl-L-alanine amidase (EC 3.5.1.28), encoded by SA_RS13970 or SA_RS08220 or SA_RS12070 or SA_RS05135.
- L-Alanine <=> D-Alanine in the cytosol. Alanine racemase (EC 5.1.1.1), encoded by SA_RS10785 or SA_RS06990.
- N-Acetyl-D-glucosamine + 25 D-Alanine + 25 ATP + 25 CDPglycerol + UDP-N-acetyl-D-mannosamine => 25 AMP + 25 CMP + Glycerol teichoic acid (n=25), unlinked, D-ala substituted + 26 H+ + 25 Diphosphate + UDP in the cytosol. Glycerol techoic acid synthesis (D-ala, n=25), encoded by SA_RS03415 and SA_RS01440 and SA_RS04540 and SA_RS04530 and SA_RS04545 and (TagB [SA0595] or SA_RS01435) and SA_RS03430 and SA_RS03410 and SA_RS03425 and (SA_RS03040 or SA_RS03045) and SA_RS03405 and SA_RS04535.
- 2 Glycerol teichoic acid (n=25), unlinked, unsubstituted + 2 Glycerol teichoic acid (n=25), unlinked, D-ala substituted + 2 Glycerol teichoic acid (n=25), unlinked, glucose substituted => Glucosyl Phosphoglycerol (SA) in the cytosol. Glucosyl Phosphoglycerol Combination (SA), no gene assigned.
- L-Alanine + ATP + TRNA(Ala) => L-Alanyl-tRNA(Ala) + AMP + Diphosphate in the cytosol. Alanyl-tRNA synthetase (EC 6.1.1.7), encoded by alaS [SA_RS08150].
- Meso-2,6-Diaminoheptanedioate + H+ => CO2 + L-Lysine in the cytosol. Diaminopimelate decarboxylase (EC 4.1.1.20), encoded by SA_RS06995 or SA_RS00750.
- ATP + L-Lysine + TRNA(Lys) => AMP + L-Lysine-tRNA (Lys) + Diphosphate in the cytosol. Lysyl-tRNA synthetase (EC 6.1.1.6), encoded by SA_RS02735.
- DCMP + H2O + H+ <=> DUMP + Ammonium in the cytosol. DCMP deaminase (EC 3.5.4.12), encoded by SA_RS08000.
- ATP + DGMP <=> ADP + DGDP in the cytosol. Deoxyguanylate kinase (dGMP:ATP) (EC 2.7.4.13, 2.7.4.12, 2.7.4.8), encoded by SA_RS05975.
- L-Asparagine + ATP + TRNA Asn => AMP + L-Asparaginyl-tRNA(Asn) + Diphosphate in the cytosol. Asparaginyl-tRNA synthetase (EC 6.1.1.22), encoded by asnC [SA_RS07290].
- L-Aspartate + H+ => Beta-Alanine + CO2 in the cytosol. Aspartate 1-decarboxylase (EC 4.1.1.15, 4.1.1.11), encoded by SA_RS13680.
- (R)-2,3-Dihydroxy-3-methylbutanoate => 3-Methyl-2-oxobutanoate + H2O in the cytosol. Dihydroxy-acid dehydratase (2,3-dihydroxy-3-methylbutanoate) (EC 4.2.1.9), encoded by SA_RS10670.
- L-Aspartate + ATP => 4-Phospho-L-aspartate + ADP in the cytosol. Aspartate kinase (EC 2.7.2.4), encoded by SA_RS06605 or SA_RS06960.
- L-Aspartate + ATP + TRNA(Asp) => AMP + L-Aspartyl-tRNA(Asp) + Diphosphate in the cytosol. Aspartyl-tRNA synthetase (EC 6.1.1.12, 6.1.1.23), encoded by aspS [SA_RS08210].
- ATP + Biotin + H+ => Biotinyl 5 AMP + Diphosphate in the cytosol. Biotin acetyl CoA carboxylase ligase (EC 6.3.4.10, 6.2.1.11, 6.3.4.15, 6.3.4.11, 6.3.4.9), encoded by SA_RS07300.
- 1,4-Dihydroxy-2-naphthoate + All-trans-Octaprenyl diphosphate => 2-Demethylmenaquinone 8 + CO2 + H+ + Diphosphate in the cytosol. 1,4-dihydroxy-2-naphthoate octaprenyltransferase, encoded by SA_RS05075.
- (S)-Dihydroorotate + Menaquinone 8 => Menaquinol 8 + Orotate in the cytosol. Dihydroorotic acid (menaquinone-8), encoded by SA_RS13600.
- 2 5 Diamino 6 hydroxy 4 5 phosphoribosylamino pyrimidine + H2O + H+ => 5-Amino-6-(5'-phosphoribosylamino)uracil + Ammonium in the cytosol. Diaminohydroxyphosphoribosylaminopyrimidine deaminase, encoded by SA_RS08955.
- 2-Amino-4-hydroxy-6-(erythro-1,2,3-trihydroxypropyl)dihydropteridine triphosphate + H2O => Dihydroneopterin monophosphate + H+ + Diphosphate in the cytosol. Dihydroneopterin triphosphate pyrophosphatase (EC 3.6.1.67), encoded by SA_RS07445.
- Dihydroneopterin monophosphate + H2O => Dihydroneopterin + Phosphate in the cytosol. Dihydroneopterin monophosphate dephosphorylase (EC 3.6.1.-), encoded by SA_RS07445.
- Dihydroneopterin => 6-hydroxymethyl dihydropterin + Glycolaldehyde in the cytosol. Dihydroneopterin aldolase reversible (EC 4.1.2.25), encoded by SA_RS02720.
- ATP [cytosol] + Fe2+ [extracellular space] + H2O [cytosol] => ADP [cytosol] + Fe2+ [cytosol] + H+ [cytosol] + Phosphate [cytosol]. Iron (II) transport via ABC system, encoded by SA_RS13395 or SA_RS13570.
- Fe2+ + Protoporphyrin => 2 H+ + Protoheme in the cytosol. Ferrochelatase (EC 4.99.1.1), encoded by SA_RS09330.
- Fe2+ + Sirohydrochlorin => 3 H+ + Siroheme in the cytosol. Sirohydrochlorin ferrochelatase (EC 4.99.1.4), encoded by SA_RS13815.
- H+ + NADH + Riboflavin => NAD+ + Reduced riboflavin in the cytosol. Flavin reductase (NAD) (EC 1.5.1.41, 1.5.1.36), encoded by SA_RS13250.
- H+ + NADPH + Riboflavin => NADP+ + Reduced riboflavin in the cytosol. Flavin reductase (EC 1.5.1.41, 1.5.1.30), encoded by SA_RS13250.
- ATP + Deoxyribose => 2-Deoxy-D-ribose 5-phosphate + ADP + H+ in the cytosol. Deoxyribokinase (EC 2.7.1.15), encoded by SA_RS01520.
- 2-Deoxy-D-ribose 5-phosphate => Acetaldehyde + Glyceraldehyde 3-phosphate in the cytosol. Deoxyribose-phosphate aldolase (EC 4.1.2.4), encoded by SA_RS00835 or SA_RS11140.
- D-Fructose 1,6-bisphosphate <=> Dihydroxyacetone phosphate + Glyceraldehyde 3-phosphate in the cytosol. Fructose-bisphosphate aldolase (EC 4.1.2.13), encoded by SA_RS11075 or SA_RS13730.
- Glycerol 3-phosphate + NADP+ <=> Dihydroxyacetone phosphate + H+ + NADPH in the cytosol. Glycerol-3-phosphate dehydrogenase (NADP) (EC 1.1.1.94), encoded by SA_RS07390.
- D-Tagatose 1,6-biphosphate <=> Dihydroxyacetone phosphate + Glyceraldehyde 3-phosphate in the cytosol. Tagatose-bisphosphate aldolase (EC 4.1.2.40), encoded by SA_RS11480.
- Dihydroxyacetone phosphate <=> Glyceraldehyde 3-phosphate in the cytosol. Triose-phosphate isomerase (EC 5.3.1.1), encoded by tpiA [SA_RS04150].
- Glyceraldehyde 3-phosphate + NAD+ + Phosphate <=> 3-Phospho-D-glyceroyl phosphate + H+ + NADH in the cytosol. Glyceraldehyde-3-phosphate dehydrogenase (EC 1.2.1.12, 1.2.1.59), encoded by SA_RS04140 or SA_RS08505.
- 3-Phospho-D-glycerate + ATP <=> 3-Phospho-D-glyceroyl phosphate + ADP in the cytosol. Phosphoglycerate kinase (EC 2.7.2.3), encoded by SA_RS04145.